Pathway figure: Interaction of a cytokine ligand with the extracellular domains of its cognate receptor initiates the cytokine signaling
Paper: Eliminative signaling by Janus kinases: role in the down-regulation of associated receptors. Christopher J. Carbone, et al. J Cell Biochem. ;115(1):10.1002/jcb.24647. PMC3856693, Figure 1
Possible Homo sapiens genes, matched automatically to the figure's text: JAK2, JAK1, JAK3, STAT1, STAT5B, TYK2, STAT5A, STAT3, STAT6, STAT4, STAT2

Caption: Interaction of a cytokine ligand with the extracellular domains of its cognate receptor initiates the cytokine signaling. Common elements of this signaling (“stem signaling”) is represented by the activation of JAKs resulting in their own phosphorylation. Activated JAKs then signal “forward” to phosphorylate the intracellular domains of the receptor and recruited STAT proteins that become activated and alter the transcriptional program of a cytokine-exposed cell. Concurrently, the “eliminative: signaling mediated by JAKs promotes downregulation of associated receptors often coupled with their proteolytic degradation via lysosomal or/and proteasomal pathway.
